Lysophosphatidic Acid 's effects on ion channel regulation
Lysophosphatidic Acid and Ion Channels as Molecular Mediators of Pain. Rebeca Juárez-Contreras, et al. Front Mol Neurosci. 2018;11:462. PMC6299067, F2

Schematic molecular mechanism of LPA's effects on ion channel regulation. (A) LPA (1- or 2-acyl-sn-glycero-3-phosphate) binds to LPA1 or LPA2 receptors regulating specific ion channels in the pain pathway. LPA1/2 receptor are coupled to the Gα12/13signaling pathway that activates the Rho cascade, positively regulating (+) Cav3.2 and the α2δ1 subunit of Cav2.2 channels. Furthermore, the LPA1/2 receptors are also coupled to Gαq/11 leading to PLC (phospholipase C) activation to produce IP3 (inositol-3 phosphate) and DAG (diacylglycerol). IP3 increases the release of intracellular calcium which activates calcium-dependent enzymes such as CaM (calmodulin) and calcineurin and the latter positively regulates (+) TRESK channels. In addition, DAG can also activate PKC (protein kinase C) which positively regulates (+) TRPV1 and Nav1.8 but negatively (–) regulates TREK1 channels. (B) Direct interaction of LPA through binding with lysine 710 located in the C-terminus of TRPV1 produces channel activation allowing for ion influx (PDB 3J5R Liao et al., ). (C) TREK channels are positively regulated by LPA, this effect is probably produced by the insertion of the phospholipid into the plasma membrane, causing a change in the membrane curvature that modifies the activity of these mechanosensitive channels (PDB 4TWK; Miller and Long, ).

Candidate Homo sapiens genes, from OCR of the figure and alias matching: LPA, TRPV1, RHO
